ULK1: innate immunity interactions
Curated in InnateDB. Organism: Homo sapiens.

ATG13 physically interacts with ULK1 (physical interaction). pull down, PMID 19225151; enzymatic study, PMID 21460630
C12orf44 interacts with ULK1 (physical association). anti tag coimmunoprecipitation, epithelial cell, embryonic kidney cell line, PMID 19287211
Complex of 3 interactors (physical association). coimmunoprecipitation, kidney cell line, PMID 19211835
Complex of 3 interactors (physical association). pull down, PMID 19225151
Complex of 4 interactors (physical association). coimmunoprecipitation, epithelial cell, embryonic kidney cell line, PMID 19597335
E2F4 interacts with ULK1 (physical association). chromatin immunoprecipitation assay, epithelial cell, osteosarcoma cell line, PMID 18408756
Phosphorylation of ATG13 by ULK1 (phosphorylation reaction; ULK1 as enzyme, ATG13 as enzyme target). in-gel kinase assay, epithelial cell, embryonic kidney cell line, PMID 19225151
Phosphorylation of TMEM173 by ULK1 (phosphorylation reaction; ULK1 as enzyme, TMEM173 as enzyme target). protein kinase assay, PMID 24119841
Phosphorylation of ULK1 by MTOR (phosphorylation reaction; MTOR as enzyme, ULK1 as enzyme target). in-gel kinase assay, PMID 19225151
RB1CC1 interacts with ULK1 (physical association). anti tag coimmunoprecipitation, epithelial cell, embryonic kidney cell line, PMID 19225151; anti tag coimmunoprecipitation, epithelial cell, embryonic kidney cell line, PMID 20562859; affinity chromatography technology, PMID 20562859; anti bait coimmunoprecipitation, PMID 23524951
ULK1 interacts with ATG13 (physical association). anti tag coimmunoprecipitation, epithelial cell, embryonic kidney cell line, PMID 19225151; coimmunoprecipitation, epithelial cell, embryonic kidney cell line, PMID 19225151; pull down, epithelial cell, embryonic kidney cell line, PMID 19287211; anti tag coimmunoprecipitation, epithelial cell, embryonic kidney cell line, PMID 20562859; affinity chromatography technology, PMID 23524951; anti tag coimmunoprecipitation, PMID 23524951
ULK1 interacts with E2F1 (physical association). chromatin immunoprecipitation assay, epithelial cell, osteosarcoma cell line, PMID 18408756
ULK1 interacts with ULK1 (phosphorylation reaction; ULK1 as self, ULK1 as self). in-gel kinase assay, epithelial cell, embryonic kidney cell line, PMID 19225151